A KEGG ortholog group

[Reactions catalysed]
S-Adenosyl-L-methionine + dTDP-4-oxo-2,6-dideoxy-L-mannose <=> S-Adenosyl-L-homocysteine + dTDP-3-O-methyl-4-oxo-2,6-dideoxy-L-mannose (R11041)

[Pathways]
Polyketide sugar unit biosynthesis (map00523)
Metabolic pathways (map01100)
Biosynthesis of secondary metabolites (map01110)
Biosynthesis of nucleotide sugars (map01250)

[Modules]
dTDP-L-oleandrose biosynthesis (M00799)

Name of this ortholog: 3-O-methyltransferase
KEGG ortholog K19856
Symbol: aveBVII, avrH
EC: 2.1.1.-

[References]
Wohlert S et al. Insights about the biosynthesis of the avermectin deoxysugar L-oleandrose through heterologous expression of Streptomyces avermitilis deoxysugar genes in Streptomyces lividans. Chem Biol 8:681-700 (2001) doi:10.1016/S1074-5521(01)00043-6
Ikeda H et al. Organization of the biosynthetic gene cluster for the polyketide anthelmintic macrolide avermectin in Streptomyces avermitilis. Proc Natl Acad Sci U S A 96:9509-14 (1999) doi:10.1073/pnas.96.17.9509
